Hsf2 (MGI:MGI:96239)
GO-CAM causal activity model. Organism: Mus musculus.

Annotated activities:
- Hsf2 has DNA binding [direct assay: PMID 11032181]
- Hsf2 has RNA polymerase II cis-regulatory region sequence-specific DNA binding [direct assay: PMID 18434628]
- Hsf2 has RNA polymerase II intronic transcription regulatory region sequence-specific DNA binding [sequence orthology: GO_REF:0000008]
- Hsf2 has identical protein binding; input Hsf2 [physical interaction: PMID 18755693]
- Hsf2 acts causally upstream of or within positive regulation of transcription by RNA polymerase II [sequence orthology: GO_REF:0000008]
- Hsf2 acts causally upstream of or within spermatogenesis [mutant phenotype: PMID 14994269]
- Hsf2 has sequence-specific DNA binding; occurs in lens [direct assay: PMID 18755693]
Other statements:
- Hsf2 (located in cytoplasm) [direct assay: PMID 11032181]
- Hsf2 (located in nucleus) [direct assay: PMID 11032181]